Organism: Homo sapiens

Regulation collected from pathway and interaction resources:
1. Binding partners, no direction known: CDH24 [HPRD, SPIKE; PMID 16169070]; DDX27 [HPRD, SPIKE; PMID 16169070]; FSD1 [HPRD, SPIKE; PMID 16169070]; HLA-E [HPRD, SPIKE; PMID 16169070, 17145710]; IDO1 [HPRD, InnateDB, SPIKE; PMID 16169070]; LY6H [HPRD, SPIKE; PMID 16169070]; PAPSS1 [HPRD, SPIKE; PMID 16169070]; PHPT1 [HPRD, SPIKE; PMID 16169070, 16713569]; PPP1CB [HINT, HuRI, IntAct; PMID 28330616, 21516116, 25416956, 32296183]; PPP1CC [HINT, HuRI; PMID 23080069]; PUF60 [HPRD, Lit-BM-17, SPIKE; PMID 16169070]; RGMA [HPRD, SPIKE; PMID 16169070]; TRIP6 [HPRD, IntAct, SPIKE; PMID 16189514, 19060904, 16713569]; TXNRD1 [HPRD, SPIKE; PMID 16169070]

Intercellular roles and location: intracellular, plasma membrane

Target: PPP1R16A
Identifier: Q96I34
Protein name: Protein phosphatase 1 regulatory subunit 16A